Biomass and maintenance functions in Chlamydomonas reinhardtii (part 2 of 2)
Subsystem of iRC1080, a genome-scale metabolic model of Chlamydomonas reinhardtii. It holds 5 reactions and 3 genes.

3. Biomass (heterotrophic)
   0.0370622 Acetate [cytosol] + 7.97456e-08 Alpha-Carotene [chloroplast] + 0.309071 L-Alanine [cytosol] + 1.59491e-08 Antheraxanthin [thylakoid] + 0.524141 L-Arabinose [cytosol] + 0.0949756 L-Arginine [cytosol] + 0.0651649 L-Asparagine [cytosol] + 0.0651649 L-Aspartate [cytosol] + 0.001185 2'-O-all-cis-5,9,12,15-octadecatetraenoyl-sulfoquinovosyldiacylglycerol (2'-18:4(5,9,12,15)/18:1(11Z)/16:0) [cytosol] + 0.001185 2'-O-all-cis-5,9,12,15-octadecatetraenoyl-sulfoquinovosyldiacylglycerol (2'-18:4(5,9,12,15)/18:1(9Z)/16:0) [cytosol] + 0.00118721 2'-O-all-cis-5,9,12,15-octadecatetraenoyl-sulfoquinovosyldiacylglycerol (2'-18:4(5,9,12,15)/18:2(9Z,12Z)/16:0) [cytosol] + 0.00118944 2'-O-all-cis-5,9,12,15-octadecatetraenoyl-sulfoquinovosyldiacylglycerol (2'-18:4(5,9,12,15)/18:3(9Z,12Z,15Z)/16:0) [cytosol] + 0.00118279 2'-O-all-cis-5,9,12-octadecatrienoyl-sulfoquinovosyldiacylglycerol (2'-18:3(5,9,12)/18:1(11Z)/16:0) [cytosol] + 0.00118279 2'-O-all-cis-5,9,12-octadecatrienoyl-sulfoquinovosyldiacylglycerol (2'-18:3(5,9,12)/18:1(9Z)/16:0) [cytosol] + 0.001185 2'-O-all-cis-5,9,12-octadecatrienoyl-sulfoquinovosyldiacylglycerol (2'-18:3(5,9,12)/18:2(9Z,12Z)/16:0) [cytosol] + 0.00118722 2'-O-all-cis-5,9,12-octadecatrienoyl-sulfoquinovosyldiacylglycerol (2'-18:3(5,9,12)/18:3(9Z,12Z,15Z)/16:0) [cytosol] + 29.9486 ATP [cytosol] + 0.0252635 Butyrate (n-C4:0) [cytosol] + 2.23288e-07 Beta-Carotene [thylakoid] + 0.00882501 Chlorophyll b [thylakoid] + 0.0201673 Chlorophyll a [thylakoid] + 0.104206 CTP [cytosol] + 0.0110867 L-Cysteine [cytosol] + 0.00217969 DATP [cytosol] + 0.00387501 DCTP [cytosol] + 0.0017281 Digalactosyldiacylglycerol (1-(9Z)-octadecenoyl,2-hexadecanoyl, 18:1(9Z)/16:0) [chloroplast] + 0.000299752 Digalactosyldiacylglycerol (1-(9Z)-octadecenoyl,2-(7Z)-hexadecenoyl, 18:1(9Z)/16:1(7Z)) [chloroplast] + 0.000299752 Digalactosyldiacylglycerol (1-(9Z)-octadecenoyl,2-(9Z)-hexadecenoyl, 18:1(9Z)/16:1(9Z)) [chloroplast] + 0.000400552 Digalactosyldiacylglycerol (1-(9Z)-octadecenoyl,2-(7Z,10Z)-hexadecadienoyl, 18:1(9Z)/16:2(7Z,10Z)) [chloroplast] + 0.000200717 Digalactosyldiacylglycerol (1-(9Z)-octadecenoyl,2-(4Z,7Z,10Z)-hexadecatrienoyl, 18:1(9Z)/16:3(4Z,7Z,10Z)) [chloroplast] + 0.000200717 Digalactosyldiacylglycerol (1-(9Z)-octadecenoyl,2-(7Z,10Z,13Z)-hexadecatrienoyl, 18:1(9Z)/16:3(7Z,10Z,13Z)) [chloroplast] + 0.00333054 Digalactosyldiacylglycerol (1-(9Z,12Z)-octadecadienoyl,2-hexadecanoyl, 18:2(9Z,12Z)/16:0) [chloroplast] + 0.00030041 Digalactosyldiacylglycerol (1-(9Z,12Z)-octadecadienoyl,2-(7Z)-hexadecenoyl, 18:2(9Z,12Z)/16:1(7Z)) [chloroplast] + 0.00030041 Digalactosyldiacylglycerol (1-(9Z,12Z)-octadecadienoyl,2-(9Z)-hexadecenoyl, 18:2(9Z,12Z)/16:1(9Z)) [chloroplast] + 0.000535244 Digalactosyldiacylglycerol (1-(9Z,12Z)-octadecadienoyl,2-(7Z,10Z)-hexadecadienoyl, 18:2(9Z,12Z)/16:2(7Z,10Z)) [chloroplast] + 0.000268213 Digalactosyldiacylglycerol (1-(9Z,12Z)-octadecadienoyl,2-(4Z,7Z,10Z)-hexadecatrienoyl, 18:2(9Z,12Z)/16:3(4Z,7Z,10Z)) [chloroplast] + 0.000268213 Digalactosyldiacylglycerol (1-(9Z,12Z)-octadecadienoyl,2-(7Z,10Z,13Z)-hexadecatrienoyl, 18:2(9Z,12Z)/16:3(7Z,10Z,13Z)) [chloroplast] + 0.00240328 Digalactosyldiacylglycerol (1-(9Z,12Z,15Z)-octadecatrienoyl,2-hexadecanoyl, 18:3(9Z,12Z,15Z)/16:0) [chloroplast] + 0.000536431 Digalactosyldiacylglycerol (1-(9Z,12Z,15Z)-octadecatrienoyl,2-(7Z,10Z)-hexadecadienoyl, 18:3(9Z,12Z,15Z)/16:2(7Z,10Z)) [chloroplast] + 0.000739223 Digalactosyldiacylglycerol (1-(9Z,12Z,15Z)-octadecatrienoyl,2-(4Z,7Z,10Z)-hexadecatrienoyl, 18:3(9Z,12Z,15Z)/16:3(4Z,7Z,10Z)) [chloroplast] + 0.000739223 Digalactosyldiacylglycerol (1-(9Z,12Z,15Z)-octadecatrienoyl,2-(7Z,10Z,13Z)-hexadecatrienoyl, 18:3(9Z,12Z,15Z)/16:3(7Z,10Z,13Z)) [chloroplast] + 0.000269407 Digalactosyldiacylglycerol (1-(9Z,12Z,15Z)-octadecatrienoyl,2-(4Z,7Z,10Z,13Z)-hexadecatetraenoyl, 18:3(9Z,12Z,15Z)/16:4(4Z,7Z,10Z,13Z)) [chloroplast] + 0.00387501 DGTP [cytosol] + 7.6956e-05 Diacylglyceryl-N,N,N-trimethylhomoserine (16:0/18:1(11Z)) [cytosol] + 7.6956e-05 Diacylglyceryl-N,N,N-trimethylhomoserine (16:0/18:1(9Z)) [cytosol] + 0.00111119 Diacylglyceryl-N,N,N-trimethylhomoserine (16:0/18:2(9Z,12Z)) [cytosol] + 0.00389987 Diacylglyceryl-N,N,N-trimethylhomoserine (16:0/18:3(5Z,9Z,12Z)) [cytosol] + 0.00209495 Diacylglyceryl-N,N,N-trimethylhomoserine (16:0/18:4(5Z,9Z,12Z,15Z)) [cytosol] + 7.43346e-05 Diacylglyceryl-N,N,N-trimethylhomoserine (18:1(11Z)/18:1(11Z)) [cytosol] + 7.43346e-05 Diacylglyceryl-N,N,N-trimethylhomoserine (18:1(11Z)/18:1(9Z)) [cytosol] + 0.000201233 Diacylglyceryl-N,N,N-trimethylhomoserine (18:1(11Z)/18:2(9Z,12Z)) [cytosol] + 0.000403535 Diacylglyceryl-N,N,N-trimethylhomoserine (18:1(11Z)/18:3(5Z,9Z,12Z)) [cytosol] + 0.000269737 Diacylglyceryl-N,N,N-trimethylhomoserine (18:1(11Z)/18:4(5Z,9Z,12Z,15Z)) [cytosol] + 7.43346e-05 Diacylglyceryl-N,N,N-trimethylhomoserine (18:1(9Z)/18:1(11Z)) [cytosol] + 7.43346e-05 Diacylglyceryl-N,N,N-trimethylhomoserine (18:1(9Z)/18:1(9Z)) [cytosol] + 0.000201233 Diacylglyceryl-N,N,N-trimethylhomoserine (18:1(9Z)/18:2(9Z,12Z)) [cytosol] + 0.000403535 Diacylglyceryl-N,N,N-trimethylhomoserine (18:1(9Z)/18:3(5Z,9Z,12Z)) [cytosol] + 0.000269737 Diacylglyceryl-N,N,N-trimethylhomoserine (18:1(9Z)/18:4(5Z,9Z,12Z,15Z)) [cytosol] + 7.45306e-05 Diacylglyceryl-N,N,N-trimethylhomoserine (18:2(9Z,12Z)/18:1(11Z)) [cytosol] + 7.45306e-05 Diacylglyceryl-N,N,N-trimethylhomoserine (18:2(9Z,12Z)/18:1(9Z)) [cytosol] + 0.00040353 Diacylglyceryl-N,N,N-trimethylhomoserine (18:2(9Z,12Z)/18:2(9Z,12Z)) [cytosol] + 0.00161842 Diacylglyceryl-N,N,N-trimethylhomoserine (18:2(9Z,12Z)/18:3(5Z,9Z,12Z)) [cytosol] + 7.5126e-05 Diacylglyceryl-N,N,N-trimethylhomoserine (18:2(9Z,12Z)/18:4(5Z,9Z,12Z,15Z)) [cytosol] + 0.000336279 Diacylglyceryl-N,N,N-trimethylhomoserine (18:3(9Z,12Z,15Z)/18:1(11Z)) [cytosol] + 0.000336279 Diacylglyceryl-N,N,N-trimethylhomoserine (18:3(9Z,12Z,15Z)/18:1(9Z)) [cytosol] + 0.00108183 Diacylglyceryl-N,N,N-trimethylhomoserine (18:3(9Z,12Z,15Z)/18:3(5Z,9Z,12Z)) [cytosol] + 0.000406767 Diacylglyceryl-N,N,N-trimethylhomoserine (18:3(9Z,12Z,15Z)/18:4(5Z,9Z,12Z,15Z)) [cytosol] + 0.00217969 DTTP [cytosol] + 0.696996 D-Galactose [cytosol] + 0.082534 L-Glutamine [cytosol] + 0.082534 L-Glutamate [cytosol] + 0.0997799 Glycine [cytosol] + 0.0120835 Glycerol [cytosol] + 0.104206 GTP [cytosol] + 29.89 H2O [cytosol] + 0.0105939 L-Histidine [cytosol] + 0.03326 L-Isoleucine [cytosol] + 0.0813021 L-Leucine [cytosol] + 1.03669e-07 Loroxanthin [thylakoid] + 1.99364e-07 Lutein [thylakoid] + 0.0197096 L-Lysine [cytosol] + 0.328363 D-Mannose [cytosol] + 0.0105939 L-Methionine [cytosol] + 0.000200493 Monogalactosyldiacylglycerol (1-(9Z,12Z)-octadecadienoyl,2-hexadecanoyl, 18:2(9Z,12Z)/16:0) [chloroplast] + 0.00020103 Monogalactosyldiacylglycerol (1-(9Z,12Z)-octadecadienoyl,2-(7Z)-hexadecenoyl, 18:2(9Z,12Z)/16:1(7Z)) [chloroplast] + 0.00020103 Monogalactosyldiacylglycerol (1-(9Z,12Z)-octadecadienoyl,2-(9Z)-hexadecenoyl, 18:2(9Z,12Z)/16:1(9Z)) [chloroplast] + 0.000403142 Monogalactosyldiacylglycerol (1-(9Z,12Z)-octadecadienoyl,2-(7Z,10Z)-hexadecadienoyl, 18:2(9Z,12Z)/16:2(7Z,10Z)) [chloroplast] + 0.000404224 Monogalactosyldiacylglycerol (1-(9Z,12Z)-octadecadienoyl,2-(4Z,7Z,10Z)-hexadecatrienoyl, 18:2(9Z,12Z)/16:3(4Z,7Z,10Z)) [chloroplast] + 0.000404224 Monogalactosyldiacylglycerol (1-(9Z,12Z)-octadecadienoyl,2-(7Z,10Z,13Z)-hexadecatrienoyl, 18:2(9Z,12Z)/16:3(7Z,10Z,13Z)) [chloroplast] + 0.00324254 Monogalactosyldiacylglycerol (1-(9Z,12Z)-octadecadienoyl,2-(4Z,7Z,10Z,13Z)-hexadecatetraenoyl, 18:2(9Z,12Z)/16:4(4Z,7Z,10Z,13Z)) [chloroplast] + 0.00020103 Monogalactosyldiacylglycerol (1-(9Z,12Z,15Z)-octadecatrienoyl,2-hexadecanoyl, 18:3(9Z,12Z,15Z)/16:0) [chloroplast] + 0.00040423 Monogalactosyldiacylglycerol (1-(9Z,12Z,15Z)-octadecatrienoyl,2-(7Z,10Z)-hexadecadienoyl, 18:3(9Z,12Z,15Z)/16:2(7Z,10Z)) [chloroplast] + 0.00324254 Monogalactosyldiacylglycerol (1-(9Z,12Z,15Z)-octadecatrienoyl,2-(4Z,7Z,10Z)-hexadecatrienoyl, 18:3(9Z,12Z,15Z)/16:3(4Z,7Z,10Z)) [chloroplast] + 0.00324254 Monogalactosyldiacylglycerol (1-(9Z,12Z,15Z)-octadecatrienoyl,2-(7Z,10Z,13Z)-hexadecatrienoyl, 18:3(9Z,12Z,15Z)/16:3(7Z,10Z,13Z)) [chloroplast] + 0.0284491 Monogalactosyldiacylglycerol (1-(9Z,12Z,15Z)-octadecatrienoyl,2-(4Z,7Z,10Z,13Z)-hexadecatetraenoyl, 18:3(9Z,12Z,15Z)/16:4(4Z,7Z,10Z,13Z)) [chloroplast] + 8.77202e-08 Neoxanthin [thylakoid] + 0.00191944 1-Phosphatidyl-D-myo-inositol (1-(11Z)-octadecenoyl,2-hexadecanoyl, 18:1(11Z)/16:0) [cytosol] + 0.000258387 1-Phosphatidyl-D-myo-inositol (1-(9Z)-octadecenoyl,2-hexadecanoyl, 18:1(9Z)/16:0) [cytosol] + 0.00234571 Phosphatidylethanolamine (18:0/18:3(5Z,9Z,12Z)) [cytosol] + 0.000653357 Phosphatidylethanolamine (18:0/18:4(5Z,9Z,12Z,15Z)) [cytosol] + 0.00310733 Phosphatidylethanolamine (18:1(11Z)/18:3(5Z,9Z,12Z)) [cytosol] + 0.000127175 Phosphatidylethanolamine (18:1(11Z)/18:4(5Z,9Z,12Z,15Z)) [cytosol] + 9.41615e-05 Phosphatidylethanolamine (18:1(9Z)/18:3(5Z,9Z,12Z)) [cytosol] + 3.85379e-06 Phosphatidylethanolamine (18:1(9Z)/18:4(5Z,9Z,12Z,15Z)) [cytosol] + 0.000196544 Phosphatidylethanolamine (18:2(9Z,12Z)/18:3(5Z,9Z,12Z)) [cytosol] + 0.000611114 Phosphatidylglycerol (1-(11Z)-octadecenoyl,2-hexadecanoyl, 18:1(11Z)/16:0) [chloroplast] + 0.000449362 Phosphatidylglycerol (1-(11Z)-octadecenoyl,2-(3E)-hexadecenoyl, 18:1(11Z)/16:1(3E)) [chloroplast] + 0.000611114 Phosphatidylglycerol (1-(9Z)-octadecenoyl,2-hexadecanoyl, 18:1(9Z)/16:0) [chloroplast] + 0.000449362 Phosphatidylglycerol (1-(9Z)-octadecenoyl,2-(3E)-hexadecenoyl, 18:1(9Z)/16:1(3E)) [chloroplast] + 0.00073531 Phosphatidylglycerol (1-(9Z,12Z)-octadecadienoyl,2-hexadecanoyl, 18:2(9Z,12Z)/16:0) [chloroplast] + 0.00335883 Phosphatidylglycerol (1-(9Z,12Z)-octadecadienoyl,2-(3E)-hexadecenoyl, 18:2(9Z,12Z)/16:1(3E)) [chloroplast] + 0.000737304 Phosphatidylglycerol (1-(9Z,12Z,15Z)-octadecatrienoyl,2-hexadecanoyl, 18:3(9Z,12Z,15Z)/16:0) [chloroplast] + 0.00123218 Phosphatidylglycerol (1-(9Z,12Z,15Z)-octadecatrienoyl,2-(3E)-hexadecenoyl, 18:3(9Z,12Z,15Z)/16:1(3E)) [chloroplast] + 0.0353541 L-Phenylalanine [cytosol] + 0.030046 Propionate (n-C3:0) [cytosol] + 0.0469335 L-Proline [cytosol] + 1.03784e-06 Rhodopsin [eyespot] + 0.0230356 L-Serine [cytosol] + 0.00244536 Sulfoquinovosyldiacylglycerol (n-C16 0) [chloroplast] + 0.000483215 Sulfoquinovosyldiacylglycerol (1-(11Z)-octadecenoyl,2-hexadecanoyl, 18:1(11Z)/16:0) [chloroplast] + 0.000483215 Sulfoquinovosyldiacylglycerol (1-(9Z)-octadecenoyl,2-hexadecanoyl, 18:1(9Z)/16:0) [chloroplast] + 0.000726603 Sulfoquinovosyldiacylglycerol (1-(9Z,12Z)-octadecadienoyl,2-hexadecanoyl, 18:2(9Z,12Z)/16:0) [chloroplast] + 0.000776961 Sulfoquinovosyldiacylglycerol (1-(9Z,12Z,15Z)-octadecatrienoyl,2-hexadecanoyl, 18:3(9Z,12Z,15Z)/16:0) [chloroplast] + 0.00132863 Triacylglycerol (16:0/18:1(11Z)/16:0) [cytosol] + 0.00128536 Triacylglycerol (16:0/18:1(11Z)/18:0) [cytosol] + 0.00128838 Triacylglycerol (16:0/18:1(11Z)/18:1(11Z)) [cytosol] + 0.00128838 Triacylglycerol (16:0/18:1(11Z)/18:1(9Z)) [cytosol] + 0.00129445 Triacylglycerol (16:0/18:1(11Z)/18:3(5Z,9Z,12Z)) [cytosol] + 0.0012975 Triacylglycerol (16:0/18:1(11Z)/18:4(5Z,9Z,12Z,15Z)) [cytosol] + 0.00132863 Triacylglycerol (16:0/18:1(9Z)/16:0) [cytosol] + 0.00128536 Triacylglycerol (16:0/18:1(9Z)/18:0) [cytosol] + 0.00128838 Triacylglycerol (16:0/18:1(9Z)/18:1(11Z)) [cytosol] + 0.00128838 Triacylglycerol (16:0/18:1(9Z)/18:1(9Z)) [cytosol] + 0.00129445 Triacylglycerol (16:0/18:1(9Z)/18:3(5Z,9Z,12Z)) [cytosol] + 0.0012975 Triacylglycerol (16:0/18:1(9Z)/18:4(5Z,9Z,12Z,15Z)) [cytosol] + 0.00128536 Triacylglycerol (18:0/18:1(9Z)/16:0) [cytosol] + 0.00124483 Triacylglycerol (18:0/18:1(9Z)/18:0) [cytosol] + 0.00124766 Triacylglycerol (18:0/18:1(9Z)/18:1(11Z)) [cytosol] + 0.00124766 Triacylglycerol (18:0/18:1(9Z)/18:1(9Z)) [cytosol] + 0.00125335 Triacylglycerol (18:0/18:1(9Z)/18:3(5Z,9Z,12Z)) [cytosol] + 0.00125621 Triacylglycerol (18:0/18:1(9Z)/18:4(5Z,9Z,12Z,15Z)) [cytosol] + 0.00128838 Triacylglycerol (18:1(11Z)/18:1(11Z)/16:0) [cytosol] + 0.00124766 Triacylglycerol (18:1(11Z)/18:1(11Z)/18:0) [cytosol] + 0.00125051 Triacylglycerol (18:1(11Z)/18:1(11Z)/18:1(11Z)) [cytosol] + 0.00125051 Triacylglycerol (18:1(11Z)/18:1(11Z)/18:1(9Z)) [cytosol] + 0.00125622 Triacylglycerol (18:1(11Z)/18:1(11Z)/18:3(5Z,9Z,12Z)) [cytosol] + 0.0012591 Triacylglycerol (18:1(11Z)/18:1(11Z)/18:4(5Z,9Z,12Z,15Z)) [cytosol] + 0.00128838 Triacylglycerol (18:1(11Z)/18:1(9Z)/16:0) [cytosol] + 0.00124766 Triacylglycerol (18:1(11Z)/18:1(9Z)/18:0) [cytosol] + 0.00125051 Triacylglycerol (18:1(11Z)/18:1(9Z)/18:1(11Z)) [cytosol] + 0.00125051 Triacylglycerol (18:1(11Z)/18:1(9Z)/18:1(9Z)) [cytosol] + 0.00125622 Triacylglycerol (18:1(11Z)/18:1(9Z)/18:3(5Z,9Z,12Z)) [cytosol] + 0.0012591 Triacylglycerol (18:1(11Z)/18:1(9Z)/18:4(5Z,9Z,12Z,15Z)) [cytosol] + 0.00128838 Triacylglycerol (18:1(9Z)/18:1(11Z)/16:0) [cytosol] + 0.00124766 Triacylglycerol (18:1(9Z)/18:1(11Z)/18:0) [cytosol] + 0.00125051 Triacylglycerol (18:1(9Z)/18:1(11Z)/18:1(11Z)) [cytosol] + 0.00125051 Triacylglycerol (18:1(9Z)/18:1(11Z)/18:1(9Z)) [cytosol] + 0.00125622 Triacylglycerol (18:1(9Z)/18:1(11Z)/18:3(5Z,9Z,12Z)) [cytosol] + 0.0012591 Triacylglycerol (18:1(9Z)/18:1(11Z)/18:4(5Z,9Z,12Z,15Z)) [cytosol] + 0.00128838 Triacylglycerol (18:1(9Z)/18:1(9Z)/16:0) [cytosol] + 0.00124766 Triacylglycerol (18:1(9Z)/18:1(9Z)/18:0) [cytosol] + 0.00125051 Triacylglycerol (18:1(9Z)/18:1(9Z)/18:1(11Z)) [cytosol] + 0.00125051 Triacylglycerol (18:1(9Z)/18:1(9Z)/18:1(9Z)) [cytosol] + 0.00125622 Triacylglycerol (18:1(9Z)/18:1(9Z)/18:3(5Z,9Z,12Z)) [cytosol] + 0.0012591 Triacylglycerol (18:1(9Z)/18:1(9Z)/18:4(5Z,9Z,12Z,15Z)) [cytosol] + 0.0928815 L-Threonine [cytosol] + 0.00603607 L-Tryptophan [cytosol] + 0.00603607 L-Tyrosine [cytosol] + 0.0586156 UTP [cytosol] + 0.0560492 L-Valine [cytosol] + 5.58219e-08 Violaxanthin [thylakoid] + 4.78474e-08 Zeaxanthin [thylakoid] => 29.89 ADP [cytosol] + 29.89 H+ [cytosol] + 29.89 Phosphate [cytosol]

4. ATP maintenance requirement, EC 3.6.1.5, 3.6.3.34, 3.6.3.20, 3.6.3.53, 3.6.3.8, 3.6.3.32, 3.6.4.12, 3.6.3.48, 3.6.3.40, 3.6.3.9, 3.6.3.23, 3.6.3.22, 3.6.3.54, 3.6.3.1, 3.6.1.8, 3.6.3.29, 3.6.3.17, 3.6.3.50, 3.6.3.39, 3.6.3.19, 3.6.3.4, 3.6.3.35, 3.6.3.16, 3.6.4.4, 3.6.3.37, 3.6.4.8, 3.6.3.31, 3.6.3.6, 3.6.4.5, 3.6.3.52, 3.6.3.2, 3.6.3.14, 3.6.3.51, 3.6.3.25, 3.6.3.38, 3.6.3.33, 3.6.3.43, 3.6.4.10, 3.6.4.13, 3.6.3.3, 3.6.3.10, 3.6.3.24, 3.6.3.44, 3.6.3.15, 3.6.3.5, 3.6.1.3, 3.6.1.15, 3.6.4.2, 3.6.4.3, 3.6.3.42, 3.6.3.11, 3.6.3.28, 3.6.3.30, 3.6.4.1, 3.6.4.11, 3.6.3.47, 3.6.4.6, 3.6.3.36, 3.6.3.21, 3.6.3.12, 3.6.3.18, 3.6.3.26, 3.6.3.27, 3.6.3.7, 3.6.4.9, 3.6.4.7, 3.6.3.46, 3.6.3.41, 3.6.3.49
   ATP + H2O => ADP + H+ + Phosphate  (cytosol)

5. Nucleoside-triphosphatase (ATP), EC 3.6.1.5, 3.6.3.34, 3.6.3.20, 3.6.3.53, 3.6.3.8, 3.6.3.32, 3.6.4.12, 3.6.3.48, 3.6.3.40, 3.6.3.9, 3.6.3.23, 3.6.3.22, 3.6.3.54, 3.6.3.1, 3.6.1.8, 3.6.3.29, 3.6.3.17, 3.6.3.50, 3.6.3.39, 3.6.3.19, 3.6.3.4, 3.6.3.35, 3.6.3.16, 3.6.4.4, 3.6.3.37, 3.6.4.8, 3.6.3.31, 3.6.3.6, 3.6.4.5, 3.6.3.52, 3.6.3.2, 3.6.3.14, 3.6.3.51, 3.6.3.25, 3.6.3.38, 3.6.3.33, 3.6.3.43, 3.6.4.10, 3.6.4.13, 3.6.3.3, 3.6.3.10, 3.6.3.24, 3.6.3.44, 3.6.3.15, 3.6.3.5, 3.6.1.3, 3.6.1.15, 3.6.4.2, 3.6.4.3, 3.6.3.42, 3.6.3.11, 3.6.3.28, 3.6.3.30, 3.6.4.1, 3.6.4.11, 3.6.3.47, 3.6.4.6, 3.6.3.36, 3.6.3.21, 3.6.3.12, 3.6.3.18, 3.6.3.26, 3.6.3.27, 3.6.3.7, 3.6.4.9, 3.6.4.7, 3.6.3.46, 3.6.3.41, 3.6.3.49
   ATP + H2O => ADP + H+ + Phosphate  (cytosol)
   Genes: CRv4_Au5_s16_g6694_t1 or CRv4_Au5_s1_g1728_t1 or CRv4_Au5_s6_g12868_t1